Organism: Homo sapiens
Source: DisGeNet, disease

Members (16):
1. CDK6, EPAS1, ERCC1, GSTM1, GSTP1, GSTT1, KMT2A, MYCN, NAT1, OGG1, POT1, SULT1A1, SULT1A2, UBE2C, XPC, XRCC4

Category: Chromosome Aberrations